probable ATP-binding/permease fusion ABC transporter (PA0860)

Organism: Pseudomonas aeruginosa PAO1
Location: Cytoplasmic Membrane
General function: transport, transmembrane transport
Specific function: ATP binding, ATPase activity, ATPase activity, coupled to transmembrane movement of substances

Gene Ontology:
Component: integral component of membrane
Function: ATP binding; ATPase activity; ATPase activity, coupled to transmembrane movement of substances
Process: transport; transmembrane transport